Pimaricin biosynthetic gene cluster (DoBISCUIT)

Organism: Streptomyces natalensis; strain ATCC 27448 (=NBRC 13367)

Genes, in cluster order
- pimT (Pimar_00010, FM864219 819-175, -): autoinducer exporter amino acid exporter. 4.3 transport
- pimM (Pimar_00020, AM493721 4305-3727, -): LuxR family transcriptional activator. 4.1 transcriptional regulator
  PMID 17768260: PimM, a PAS domain positive regulator of pimaricin biosynthesis in Streptomyces natalensis. (Microbiology. , 2007) PMID 21187288: Molecular control of polyene macrolide biosynthesis: direct binding of the regulator PimM to eight promoters of pimaricin genes and identification of binding boxes. (J Biol Chem. , 2011) PMID 22693644: Hierarchical Control on Polyene Macrolide Biosynthesis: PimR Modulates Pimaricin Production via the PAS-LuxR Transcriptional Activator PimM. (PLoS One. , 2012) Curator's comment: [PMID: 17768260](2007) pimMのシークエンス、配列解析、遺伝子操作実験。 pimMのC末HTH DNA-binding domainを欠くと、pimaricin非産生。pimM geneで相補され、pimaricin産生回復。 promoter下でpimMを発現すると、pimaricin産生増加。 pimaricin gene clusterの18genesの発現量をwildとpimM(-) mutantで確認している。 pimM(-) mutantでは、pimS0, pimS1などの発現が見られない。 以上から、1つめのpathway-specific regulatorであるPimRとは独立して、PimMがpimaricin生合成のpositive regulatorとして働くことが示された。 -- [PMID:21187288](2011) transcriptional activator PimMのpromoter結合についての調査。binding siteの同定。 PimMはpimaricin clusterの8つのpromotersに直接結合する。 -- [PMID: 22693644](2012) pimMの発現はPimRの制御を受けることが実験的に確認されている。 pimaricin非産生pimR mutantは、pimMを恒常的に発現することにより、pimaricin産生を回復する。
- pimR (Pimar_00030, AM493721 4702-6744, +): transcriptional activator(fragment). 4.1 transcriptional regulator
  PMID 15090496: Identification of PimR as a positive regulator of pimaricin biosynthesis in Streptomyces natalensis. (J Bacteriol. , 2004) PMID 22693644: Hierarchical Control on Polyene Macrolide Biosynthesis: PimR Modulates Pimaricin Production via the PAS-LuxR Transcriptional Activator PimM. (PLoS One. , 2012) Curator's comment: pimaricin cluster報告論文におけるOrfXの全長が読まれ、別のUniProt entry PimRとして登録されている。 -- [PMID: 15090496](2004) pimR置換でpimaricin非産生。gene clusterの自身を除いたすべてのgenes(特にpimE)はPimRのdeletionで転写抑制。 pimaricin gene clusterに属するすべての遺伝子の転写を活性化するが、pimR自身の転写は活性化しないことが実証された。 N末にSARP domainを持つが、pimaricin生合成genesのpromoter推定領域での配列解析から、おそらくSARPsとは異なる調節パターンに従うと判断されている。 -- [PMID: 22693644](2012) PimRはpimM(transcriptional activatorをコード)の発現レベルを調節することにより、pimaricin産生におけるpositive effectを発揮することが実験的に確認されている。 PimR SARP domainの結合promoter同定、mutantsでの転写産物定量など。 pimaricin非産生pimR mutantは、pimMを恒常的に発現することにより、pimaricin産生を回復する。
- pimR (Pimar_00031, AJ278573 6746-8830, +): transcriptional activator(fragment). 4.1 transcriptional regulator
  note: ORFX
  PMID 11094342: A complex multienzyme system encoded by five polyketide synthase genes is involved in the biosynthesis of the 26-membered polyene macrolide pimaricin in Streptomyces natalensis. (Chem Biol. , 2000) Curator's comment: pimaricin biosynthetic gene clusterの報告。 OrfX: None (N末truncated) Related Reference ACC Q70DY8 PmId PMID 15090496: Identification of PimR as a positive regulator of pimaricin biosynthesis in Streptomyces natalensis. (J Bacteriol. , 2004) PMID 22693644: Hierarchical Control on Polyene Macrolide Biosynthesis: PimR Modulates Pimaricin Production via the PAS-LuxR Transcriptional Activator PimM. (PLoS One. , 2012) Curator's comment: OrfXの全長が読まれ、別のUniProt entry PimRとして登録されている。 -- [PMID: 15090496](2004) pimR置換でpimaricin非産生。gene clusterの自身を除いたすべてのgenes(特にpimE)はPimRのdeletionで転写抑制。 pimaricin gene clusterに属するすべての遺伝子の転写を活性化するが、pimR自身の転写は活性化しないことが実証された。 N末にSARP domainを持つが、pimaricin生合成genesのpromoter推定領域での配列解析から、おそらくSARPsとは異なる調節パターンに従うと判断されている。 -- [PMID: 22693644](2012) PimRはpimM(transcriptional activatorをコード)の発現レベルを調節することにより、pimaricin産生におけるpositive effectを発揮することが実験的に確認されている。 PimR SARP domainの結合promoter同定、mutantsでの転写産物定量など。 pimaricin非産生pimR mutantは、pimMを恒常的に発現することにより、pimaricin産生を回復する。
- pimK (Pimar_00040, AJ278573 8934-10310, +): GDP-mycosamine glycosyltransferase. mycosamine; 2.3 modification addition of sugar moiety
  PMID 11094342: A complex multienzyme system encoded by five polyketide synthase genes is involved in the biosynthesis of the 26-membered polyene macrolide pimaricin in Streptomyces natalensis. (Chem Biol. , 2000) PMID 19362642: Enzymology of the polyenes pimaricin and candicidin biosynthesis. (Methods Enzymol. , 2009) PMID 23324745: In vivo investigation of the substrate recognition capability and activity affecting amino acid residues of glycosyltransferase FscMI in the biosynthesis of candicidin. (Mol Biosyst. , 2013) Curator's comment: [PMID: 11094342](2000) pimaricin biosynthetic gene clusterの報告。 PimK: glycosyl transferase pimK productは哺乳類のgalactosyl and glucuronosyl transferasesに弱い類似性あり。pimaricinのaglyconeにsugar moiety(mycosamine)を移すのに関連するかもしれないが、実験で確認することが必要。 --- [PMID: 19362642](2009) pimKの不活化は主要産物としてaglycone 4,5-de-epoxypimaricinolide形成をもたらす。 よってmycosamineでのglycosylationはpimaricin生合成経路で最後から2番目のステップである。 このaglycone産物は非常に不安定で抗真菌活性なし。 (unpublished results) --- [PMID: 23324745](2013) abstract: putative glycosyltransferase(GT)をコードするfscMI のmutant株で、amphDI, nysDI, pimKなどの相同なGT genesは、candicidin aglycone → candicidin/FR-008-III への変換を触媒できる。 また、PKSのDH11 domainの不活化でpolyketide骨格が変化してもmycosamineを持つ新規polyene派生体が導かれ、これらpolyene GTsの基質特異性がゆるいことが確認された。 Related Reference ACC Q6W5Q9 NITE FR008_00070 PmId PMID 14652074: Organizational and mutational analysis of a complete FR-008/candicidin gene cluster encoding a structurally related polyene complex. (Chem Biol. , 2003) PMID 23324745: In vi
- pimS4 (Pimar_00050, AJ278573 16480-10406, -): polyketide synthase. 1.1 PKS
  modules and substrates: 12 malonyl-CoA
  domain order (lower case is inactive): KS - AT - DH - KR - ACP - TE
  PMID 11094342: A complex multienzyme system encoded by five polyketide synthase genes is involved in the biosynthesis of the 26-membered polyene macrolide pimaricin in Streptomyces natalensis. (Chem Biol. , 2000) Curator's comment: pimaricin biosynthetic gene clusterの報告。 PIMS4: PKS module 12(KS, ATa, DH, KR, ACP) +TE
- pimS3 (Pimar_00060, AJ278573 21942-16516, -): polyketide synthase. 1.1 PKS
  modules and substrates: 11 malonyl-CoA
  domain order (lower case is inactive): KS - AT - DH - KR - ACP
  PMID 11094342: A complex multienzyme system encoded by five polyketide synthase genes is involved in the biosynthesis of the 26-membered polyene macrolide pimaricin in Streptomyces natalensis. (Chem Biol. , 2000) Curator's comment: pimaricin biosynthetic gene clusterの報告。 PIMS3: PKS module 11(KS, ATa, DH, KR, ACP)
- pimS2 (Pimar_00070, AJ278573 50477-21954, -): polyketide synthase. 1.1 PKS
  modules and substrates: 5 malonyl-CoA; 6 malonyl-CoA; 7 methylmalonyl-CoA; 8 malonyl-CoA; 9 malonyl-CoA; 10 malonyl-CoA
  domain order (lower case is inactive): KS - AT - DH - KR - ACP - KS - AT - KR - ACP - KS - AT - KR - ACP - KS - AT - KR - ACP - KS - AT - kr - ACP - KS - AT - KR - ACP
  PMID 11094342: A complex multienzyme system encoded by five polyketide synthase genes is involved in the biosynthesis of the 26-membered polyene macrolide pimaricin in Streptomyces natalensis. (Chem Biol. , 2000) Curator's comment: pimaricin biosynthetic gene clusterの報告。 PIMS2: PKS Module 5 KS ATa DH KR ACP Module 6 KS ATa KR ACP Module 7 KS ATp KR ACP Module 8 KS ATa KR ACP Module 9 KS ATa KR* ACP Module 10 KS ATa KR ACP Asterisks indicate that the enzyme activity is predicted to be non-functional. module 5はpimaricin chromophoreの最後の二重結合形成にあたる。 module 9のKR domainはactive siteのalignmentからinactiveと判断される。 これに従い組み込まれるC9 carbonyl基は、C13 hydroxyl基との間にhemiketal環を形成する(module 7のKR domainによって)。 Phage-mediated gene replacementでpimS2をinactiveにすると、pimaricinは産生されない。
- pimI (Pimar_00080, AJ278573 51435-50668, -): putative type II thioesterase. type II thioesterase; 1.4 Other
  PMID 11094342: A complex multienzyme system encoded by five polyketide synthase genes is involved in the biosynthesis of the 26-membered polyene macrolide pimaricin in Streptomyces natalensis. (Chem Biol. , 2000) Curator's comment: pimaricin biosynthetic gene clusterの報告。 PimI: TE Related Reference ACC Q6W5Q5 NITE FR008_00110 PmId PMID 18836004: Selective removal of aberrant extender units by a type II thioesterase for efficient FR-008/candicidin biosynthesis in Streptomyces sp. strain FR-008. (Appl Environ Microbiol. , 2008) Curator's comment: 22nd(Q6W5Q5) 60%, 2e-69 Streptomyces sp. FR-008_fscTE [FR008_00110]type II thioesterase fscTEはputative type II thioesterase (TEII)をコードする。 fscTE deletionでFR-008/candicidin産生は約90%減。 type I thioesteraseを不活化させたとき、FscTEは成熟伸長したpolyketideの放出を代償することができなかった。 FscTE and TylOのHydrolytic activitiesは、 propionyl-S-N-acetylcysteamine > methylmalonyl-S-N-acetylcysteamine acetyl-S-N-acetylcysteamine > malonyl-S-N-acetylcysteamine したがって、TEII はacyl carrier proteins(ACP)に結合するnonelongatable residuesを選択的に除去することにより、効果的なpolyketide生合成を維持することが結論付けられる。
- pimJ gmd (Pimar_00090, AJ278573 52684-51653, -): putative GDP-mannose 4,6-dehydratase putative GDP-D-mannose dehydratase. mycosamine; 2.3 modification addition of sugar moiety; EC 4.2.1.47
  PMID 11094342: A complex multienzyme system encoded by five polyketide synthase genes is involved in the biosynthesis of the 26-membered polyene macrolide pimaricin in Streptomyces natalensis. (Chem Biol. , 2000) Curator's comment: pimaricin biosynthetic gene clusterの報告。 PimJ: sugar DH PimJは、 Pseudomonas aeruginosaのGDP-mannose 4,6-DH(Q51366)、 E.coliのdTDP-glucose 4,6-DH(P37759)など sugar biosynthesisに関連した酵素に有意な類似性がある。 したがって、nucleotide-mannose-like sugarのreductive deoxygenationを触媒することが推測され、pimaricinのsugar moietyであるmycosamine(3-amino-3,6-dideoxy-D-mannose)の形成に関与していると考えられる。 Related Reference ACC Q9L4X4 NITE Nysta_00040 PmId PMID 17905880: Analysis of the mycosamine biosynthesis and attachment genes in the nystatin biosynthetic gene cluster of Streptomyces noursei ATCC 11455. (Appl Environ Microbiol. , 2007) Curator's comment: 2nd(Q9L4X4) 85%, 1e-173 [Nysta_00040] Streptomyces noursei_nysDIII GDP-mannose 4,6-dehydratase(EC 4.2.1.47) NysDIIIがGDP-mannose→GDP-4-keto-6-deoxy-D-mannoseへ変換することを反応産物のHPLCで確認している。 ACC Q6T1X7 PmId PMID 11096116: Identification of two GDP-6-deoxy-D-lyxo-4-hexulose reductases synthesizing GDP-D-rhamnose in Aneurinibacillus thermoaerophilus L420-91T. (J Biol Chem. , 2001) Curator's comment: 32nd(Q6T1X7) 60%, 1e-109 Aneurinibacillus thermoaerophilus_gmd GDP-mannose 4,6-dehydratase(EC 4.2.1.47) GDP-d-mannose dehydratase (Gmd) converted GDP-d-mannose to GDP-6-deoxy-d-lyxo-4-hexulose, with NADP+ as cofactor. Gmd and Rmd (GDP-6-deoxy-d-lyxo-4-hexulose reductase) requ
- pimA (Pimar_00100, AJ278573 53027-54835, +): putative ABC transporter ATP-binding/permease protein. 4.3 transport
  PMID 11094342: A complex multienzyme system encoded by five polyketide synthase genes is involved in the biosynthesis of the 26-membered polyene macrolide pimaricin in Streptomyces natalensis. (Chem Biol. , 2000) Curator's comment: pimaricin biosynthetic gene clusterの報告。 PimA: ABC transporter PimA and PimBは、いくつかのTMSsを持ち、ATP-dependent ABC transporter superfamilyに属するタンパクにマッチする。 PimAが相同性を示すのは、 ショウジョウバエのmultidrug resistance pump(Q00449) E.coliのhaemolysinのpermeases(P08717) C末 Bordetella pertussisのcyclolysinのpermeases(P19770) C末 Related Reference ACC Q9L4X5 NITE Nysta_00030 PmId PMID 16251298: Nystatin biosynthesis and transport: nysH and nysG genes encoding a putative ABC transporter system in Streptomyces noursei ATCC 11455 are required for efficient conversion of 10-deoxynystatin to nystatin. (Antimicrob Agents Chemother. , 2005) Curator's comment: 21st(Q9L4X5) 66%, 1e-179 Streptomyces noursei_nysH [Nysta_00030]ABC transporter nysG, nysHを不活化してもnystatinは細胞外へ運ばれるので、他にも代替的なtransporterがあるようだ。不活化すると10- deoxynystatinの産生量が増えるので、C-10 hydroxylation(NysL)の効率に関係がある。ATPase inhibitor sodium o-vanadateを使った実験で産生量が減少する。domainについても検討し、明らかにtype III ABC transportersに属するといっている。
- pimB (Pimar_00110, AJ278573 54813-56693, +): putative ABC transporter ATP-binding/permease protein. 4.3 transport
  PMID 11094342: A complex multienzyme system encoded by five polyketide synthase genes is involved in the biosynthesis of the 26-membered polyene macrolide pimaricin in Streptomyces natalensis. (Chem Biol. , 2000) Curator's comment: pimaricin biosynthetic gene clusterの報告。 PimB: ABC transporter PimA and PimBは、いくつかのTMSsを持ち、ATP-dependent ABC transporter superfamilyに属するタンパクにマッチする。 PimBは、PimAが相同性を示すものと同じ種類のpermeasesに、より高い相同性がある。PimBとPimAはid28%。 Related Reference ACC Q9L4X6 NITE Nysta_00020 PmId PMID 16251298: Nystatin biosynthesis and transport: nysH and nysG genes encoding a putative ABC transporter system in Streptomyces noursei ATCC 11455 are required for efficient conversion of 10-deoxynystatin to nystatin. (Antimicrob Agents Chemother. , 2005) Curator's comment: 2nd(Q9L4X6) 71%, 0.0 Streptomyces noursei_nysG [Nysta_00020]ABC transporter nysG, nysHを不活化してもnystatinは細胞外へ運ばれるので、他にも代替的なtransporterがあるようだ。不活化すると10-deoxynystatinの産生量が増えるので、C-10 hydroxylation(NysL)の効率に関係がある。ATPase inhibitor sodium o-vanadateを使った実験で産生量が減少する。domainについても検討し、明らかにtype III ABC transportersに属するといっている。
- pimE (Pimar_00120, AJ278573 56708-58357, +): cholesterol oxidase. 5.2 function unknown; EC 1.1.3.6
  PMID 11094342: A complex multienzyme system encoded by five polyketide synthase genes is involved in the biosynthesis of the 26-membered polyene macrolide pimaricin in Streptomyces natalensis. (Chem Biol. , 2000) PMID 17379143: Cholesterol oxidases act as signaling proteins for the biosynthesis of the polyene macrolide pimaricin. (Chem Biol. , 2007) Curator's comment: [PMID: 11094342] pimaricin biosynthetic gene clusterの報告。 PimE: cholesterol oxidase pimE productは、cholesterol oxidasesととても高い相同性がある。 Brevibacterium sterolicumのcholesterol oxidase_ChoB(id 58.9%) Streptomyces sp. strains A19249_ChoM(id 79.9%) Streptomyces sp. strains SA-COO_ChoA(id 82.6%) PimEはpolyketide productのoxidative modification stepsにたぶん関与するが、正確な機能は測定されていない。 --- [PMID: 17379143](2007) pimEは機能的なcholesterol oxidaseをコードし、pimaricin生合成にも関与する。PimE不活化はpimaricinを非産生にし、それはPimEやその他のcholesterol oxidaseで回復できる。よって、これらのcholesterol oxidasesはpolyene生合成のためのsignaling proteinsとして働きうると示唆される。 ただ、他の解析済のpolyene macrolides生合成に関するgene clusterにcholesterol oxidasesは見つかっていない(と述べられているが、rimocidin/CE-108 clusterにid91% RimDあり) 。 Related Reference ACC P12676 PmId PMID 10194345: Crystal structure determination of cholesterol oxidase from Streptomyces and structural characterization of key active site mutants. (Biochemistry. , 1999) Curator's comment: 5th(P12676) 82%, 0.0 Streptomyces sp._choA Cholesterol oxidase(EC 1.1.3.6) X線結晶構造解析により活性中心まで同定されている。 PmId Curator's comment: Natamycin(=Pimaricin)産生株Streptomyces gilvosporeusでのpimEの実験。 該当UniProt 
- pimC (Pimar_00130, AJ278573 58446-59504, +): putative GDP-3-keto-6-deoxy-D-mannose C-3 aminotransferase. mycosamine; 2.3 modification addition of sugar moiety; EC 2.6.1.-
  PMID 11094342: A complex multienzyme system encoded by five polyketide synthase genes is involved in the biosynthesis of the 26-membered polyene macrolide pimaricin in Streptomyces natalensis. (Chem Biol. , 2000) Curator's comment: pimaricin biosynthetic gene clusterの報告。 PimC: aminotransferase PimCはaminosugarsの合成に関与したaminotransferaseに似ている。 Related Reference ACC Q93NX0 NITE Amph_00130 PmId PMID 16079135: Biosynthesis of amphotericin derivatives lacking exocyclic carboxyl groups. (J Biol Chem. , 2005) Curator's comment: 3rd(Q93NX0) 79%, 1e-166 Streptomyces nodosus_amphDII sugar aminotransferase amphDII geneがStreptomyces nodosusで削除されたとき、amphotericin aglyconeにC3でamino基を持たない(代わりにOH基を持つ)neutral deoxyhexoseの付着を招いた。 ACC Q6W5Q8 NITE FR008_00080 PmId PMID 14652074: Organizational and mutational analysis of a complete FR-008/candicidin gene cluster encoding a structurally related polyene complex. (Chem Biol. , 2003) Curator's comment: 5th(Q6W5Q8) 83%, 1e-165 Streptomyces sp. FR-008_fscMII GDP-3-keto-6-deoxy-mannose 3-aminotransferase fscMII破壊mutantではsugar moietyを持たないFR-008 aglyconesが主に産生された。 そして低レベルではあるが、3-keto-6-deoxy-D-mannoseをsugar moietyとするものも得られた。 sugar moietyを持たないものが主なのはmycosamine glycosylTFの基質特異性が厳しいため。
- pimG (Pimar_00140, AJ278573 59533-60729, +): putative cytochrome P450. C-12 carboxy group formation; 3.3 modification reduction
  PMID 11094342: A complex multienzyme system encoded by five polyketide synthase genes is involved in the biosynthesis of the 26-membered polyene macrolide pimaricin in Streptomyces natalensis. (Chem Biol. , 2000) Curator's comment: pimaricin biosynthetic gene clusterの報告。 pimG: cytochrome P-450 monooxygenase pimDとpimGはP450-like monooxygenasesをコードしている模様。 細菌のP450 proteinとのalignmentから、O2-binding siteの一部とheam-binding pocketの一部が高く保存されていることがわかる。 C4でのhydroxyl基の生成(あとでepoxideに変換される)と、pimaricinにおけるexocyclic carboxyl functionの構成におけるいくつかのステップは、cytochrome P450 monooxygenaseによって触媒されうる。 Related Reference ACC Q6T2C1 NITE Rimoc_00060 PmId PMID 16242652: A tailoring activity is responsible for generating polyene amide derivatives in Streptomyces diastaticus var. 108. (Chem Biol. , 2005) Curator's comment: BLAST id83% Streptomyces diastaticus_rimG [Rimoc_00060]cytochrome P450(C-14 oxidation) RimG disruptant mutantでは、rimocidin and CE-108のC-14でCOOH基の代わりにCH3基を持つ化合物を産生。よってRimGは、このC-14での酸化を担う。 mutant産生noncarboxylated tetraenesは、cholesterol-containing membranesに対しての毒性が下がっている。 ACC Q6W5Q7 NITE FR008_00090 PmId PMID 19139241: Tailoring the P450 monooxygenase gene for FR-008/candicidin biosynthesis. (Appl Environ Microbiol. , 2009) Curator's comment: BLAST id73% Streptomyces sp. FR-008_fscP [FR008_00090]cytochrome P450(C-18 oxidation) fscP deletion mutantがcarboxyl基を持たないFR-008 derivativesを産生することを確認。その産物は毒性が低い。 また、fscP deletion mutantはfscP-fscFEを持ったplasmidで相補され、普通のFR-008/candicidin産生をwildレベルまで回復する。 ACC Q9L4
- pimF (Pimar_00150, AJ278573 60782-60973, +): putative ferredoxin. 4.5 electron carrier
  PMID 11094342: A complex multienzyme system encoded by five polyketide synthase genes is involved in the biosynthesis of the 26-membered polyene macrolide pimaricin in Streptomyces natalensis. (Chem Biol. , 2000) Curator's comment: pimaricin biosynthetic gene clusterの報告。 pimF: ferredoxin pimGのすぐ下流にはpimFがあり、これは[3Fe-4S] clustersを含むferredoxinに似ている。 Related Reference ACC P18324 PmId PMID 1846297: Ferredoxins from two sulfonylurea herbicide monooxygenase systems in Streptomyces griseolus. (Biochemistry. , 1991) Curator's comment: 8th(P18324) 63%, 1e-11 Streptomyces griseolus_suaB Ferredoxin-1 metal-ion binding site保存あり sulfonylurea herbicideが誘発されたStreptomyces griseolusの可溶性タンパク質フラクションより、Fd-1 と Fd-2の二種類のフェレドキシンを精製し、どちらも、aerobic mixture of NADPH、spinach ferredoxin:NADP oxidoreductase、精製したcytochrome P-450SU1とherbicide基質にsulfonylurea monooxygenase活性を復元できることが示されている。また、cytochromes P-450, P-450SU1 (CYP105A1) と P-450SU2 (CYP105B1)は、それぞれFd-1 と Fd-2の近傍に位置していることが示されている。
- pimS0 (Pimar_00160, AJ278573 61053-66596, +): polyketide synthase. 1.1 PKS
  modules and substrates: 0
  domain order (lower case is inactive): CoL - ACP - ks - AT - ACP
  PMID 10187796: The biosynthetic gene cluster for the 26-membered ring polyene macrolide pimaricin. A new polyketide synthase organization encoded by two subclusters separated by functionalization genes. (J Biol Chem. , 1999) PMID 11094342: A complex multienzyme system encoded by five polyketide synthase genes is involved in the biosynthesis of the 26-membered polyene macrolide pimaricin in Streptomyces natalensis. (Chem Biol. , 2000) Curator's comment: PIMS0: PKS (Loading: CoL ACP) (Module 0: KS* ATa ACP) Asterisks indicate that the enzyme activity is predicted to be non-functional. starter unit acetateをloadするのはC末ACP(module 0). Loading moduleはpimaricin合成には必要(disruptionでpimaricin合成不可)だけど役割は不明。 KS domainのactive site cysteine→serine置換あり。 tetracenomycin-producing strain Streptomyces glaucescensにおけるsite-directed mutagenesis studiesによると、active site Cys→Ser or Alaに置換するとKS活性は完全に失われるというので、PIMS0 KSもinactiveであると述べられている。
- pimS1 (Pimar_00170, AJ278573 87896-67503, -): polyketide synthase. 1.1 PKS
  modules and substrates: 1 malonyl-CoA; 2 malonyl-CoA; 3 malonyl-CoA; 4 malonyl-CoA
  domain order (lower case is inactive): KS - AT - KR - ACP - KS - AT - DH - KR - ACP - KS - AT - DH - KR - ACP - KS - AT - DH - KR - ACP
  PMID 10187796: The biosynthetic gene cluster for the 26-membered ring polyene macrolide pimaricin. A new polyketide synthase organization encoded by two subclusters separated by functionalization genes. (J Biol Chem. , 1999) PMID 11094342: A complex multienzyme system encoded by five polyketide synthase genes is involved in the biosynthesis of the 26-membered polyene macrolide pimaricin in Streptomyces natalensis. (Chem Biol. , 2000) Curator's comment: pimaricin biosynthetic gene clusterの報告。 PIMS1: PKS Module 1 KS ATa KR ACP Module 2 KS ATa DH KR ACP Module 3 KS ATa DH KR ACP Module 4 KS ATa DH KR ACP module 2-4はpimaricinのchromophoreの二重結合の形成にあたる。
- pimD (Pimar_00180, AJ278573 88162-89355, +): epoxidase cytochrome P450. 3.3 modification reduction
  PMID 11094342: A complex multienzyme system encoded by five polyketide synthase genes is involved in the biosynthesis of the 26-membered polyene macrolide pimaricin in Streptomyces natalensis. (Chem Biol. , 2000) PMID 15228385: Characterization of the polyene macrolide P450 epoxidase from Streptomyces natalensis that converts de-epoxypimaricin into pimaricin. (Biochem J. , 2005) Curator's comment: [PMID: 11094342](2000) pimaricin biosynthetic gene clusterの報告。 pimD: cytochrome P-450 monooxygenase --- [PMID: 15228385](2005) 上記と同じ著者ら。 N-terminal His6 affinity tagを持つPimDをE.coliで過剰発現させて4,5-de-epoxypimaricin→pimaricinへの酵素活性など確認。
- pimH (Pimar_00190, AJ278573 90901-89603, -): putative major facilitator superfamily transporter. 4.3 transport

PKS Type: TypeI modular
Starter Unit: acetyl-CoA
Chain Length: 13
Sugar Unit: mycosamine
Classification: Polyene Macrolide
Activity: Antifungal
Composition: C33H47NO13, Pimaricin

References
The biosynthetic gene cluster for the 26-membered ring polyene macrolide pimaricin. A new polyketide synthase organization encoded by two subclusters separated by functionalization genes. Aparicio JF, Colina AJ, Ceballos E, Martin JF. J Biol Chem. 274 (1999) 10133-9, PMID 10187796
A complex multienzyme system encoded by five polyketide synthase genes is involved in the biosynthesis of the 26-membered polyene macrolide pimaricin in Streptomyces natalensis. Aparicio JF, Fouces R, Mendes MV, Olivera N, Martin JF. Chem Biol. 7 (2000) 895-905, PMID 11094342
Identification of PimR as a positive regulator of pimaricin biosynthesis in Streptomyces natalensis. Anton N, Mendes MV, Martin JF, Aparicio JF. J Bacteriol. 186 (2004) 2567-75, PMID 15090496
Characterization of the polyene macrolide P450 epoxidase from Streptomyces natalensis that converts de-epoxypimaricin into pimaricin. Mendes MV, Anton N, Martin JF, Aparicio JF. Biochem J. 386 (2005) 57-62, PMID 15228385
Cholesterol oxidases act as signaling proteins for the biosynthesis of the polyene macrolide pimaricin. Mendes MV, Recio E, Anton N, Guerra SM, Santos-Aberturas J, Martin JF, Aparicio JF. Chem Biol. 14 (2007) 279-90, PMID 17379143
PimM, a PAS domain positive regulator of pimaricin biosynthesis in Streptomyces natalensis. Anton N, Santos-Aberturas J, Mendes MV, Guerra SM, Martin JF, Aparicio JF. Microbiology. 153 (2007) 3174-83, PMID 17768260
Enzymology of the polyenes pimaricin and candicidin biosynthesis. Martin JF, Aparicio JF. Methods Enzymol. 459 (2009) 215-42, PMID 19362642
PimT, an amino acid exporter controls polyene production via secretion of the quorum sensing pimaricin-inducer PI-factor in Streptomyces natalensis. Vicente CM, Santos-Aberturas J, Guerra SM, Payero TD, Martin JF, Aparicio JF. Microb Cell Fact. 8 (2009) 33, PMID 19505319
Molecular control of polyene macrolide biosynthesis: direct binding of the regulator PimM to eight promoters of pimaricin genes and identification of binding boxes. Santos-Aberturas J, Vicente CM, Guerra SM, Payero TD, Martin JF, Aparicio JF. J Biol Chem. 286 (2011) 9150-61, PMID 21187288
Hierarchical Control on Polyene Macrolide Biosynthesis: PimR Modulates Pimaricin Production via the PAS-LuxR Transcriptional Activator PimM. Santos-Aberturas J, Vicente CM, Payero TD, Martin-Sanchez L, Canibano C, Martin JF, Aparicio JF. PLoS One. 7 (2012) e38536, PMID 22693644
In vivo investigation of the substrate recognition capability and activity affecting amino acid residues of glycosyltransferase FscMI in the biosynthesis of candicidin. Lei X, Kong L, Zhang C, Liu Q, Yao F, Zhang W, Deng Z, You D. Mol Biosyst. 9 (2013) 422-30, PMID 23324745
Biotechnological production and application of the antibiotic pimaricin: biosynthesis and its regulation. Aparicio JF, Barreales EG, Payero TD, Vicente CM, de Pedro A, Santos-Aberturas J. Appl Microbiol Biotechnol. 100 (2016) 61-78, PMID 26512010